Drug: Lotamilast (USAN/INN)
KEGG drug D11305

Properties
Formula: C26H24N4O5
Exact mass: 472.1747
Mol weight: 472.49

Efficacy
Anti-inflammatory, Phosphodiesterase IV inhibior

Targets
PDE4

Pathways of the targets
cAMP signaling pathway (hsa04024)

Classification
Target-based classification of drugs > Enzymes > Hydrolases (EC3) > Phosphodiesterases > PDE4

Comment
Topical agent for treatment of atopic dermatitis

Cross-references
CAS: 947620-48-6
PubChem: 384585283
